The proposed pathway for suppression of glutamate release by postsynaptic metabotropic NMDAR signaling to Panx1
Suppression of Presynaptic Glutamate Release by Postsynaptic Metabotropic NMDA Receptor Signalling to Pannexin-1. Jennifer Bialecki, et al. J Neurosci. 2020 Jan 22;40(4):729-742. PMC6975291, F11

A model of the proposed pathway for suppression of glutamate release by postsynaptic metabotropic NMDAR signaling to Panx1. Left, “Functional Panx1,” the scenario when Panx1 channels are operating normally. This physiological state is indicated as Steps 1–3 (boxed numbers) where the binding of glutamate and glycine/d-serine to NMDARs (Step 1) initiates Src-mediated phosphorylation of Panx1 (Step 2), which facilitates clearance of AEA (Step 3) for degradation by FAAH. Our evidence for this sequence is that blocking ligand binding to NMDRs (with d-APV+CGP; at Step 1) but not postsynaptic increases in Ca2+ (with BAPTA), or blocking Src activation of Panx1 (with TAT-Panx308 or PP2; at Step 2), or inhibiting Panx1 (with α-panx1, 10panx, or Panx1−/−; at Step 3) all augmented sEPSC frequency. Right, “Blocked Panx1,” the sequence of events occurring when Panx1 or metabotropic NMDARs have been blocked (Steps 4–6; dashed arrows). In the current study, direct block of Panx1 increases tissue AEA levels (Step 4), and we propose that AEA acts on presynaptic TRPV1 to increase Ca2+ (Step 5) and facilitate activity-dependent glutamate release (Step 6). Our evidence for this sequence is that facilitated glutamate release was prevented by TRPV1 block (with CPZ or in TRPV1−/−; at Step 4), or by bath-applied EGTA-AM (at Step 5). We also quantified TRPV1 expression in the hippocampus (PCR, qPCR) and found it at presynaptic sites (by immuno-EM) and propose that these are CR cells synapsing onto CA1 neurons because CR cells are the only confirmed site of TRPV1 expression.

Possible Homo sapiens genes, matched automatically to the figure's text: PANX1, CA1, FAAH, SRC, TRPV1
